Pathway figure: Mode of 70-kDa heat shock protein (Hsp70) action inside and outside the cell
Paper: Heat Shock Protein 70 as a Double Agent Acting Inside and Outside the Cell: Insights into Autoimmunity. Stefan Tukaj. Int J Mol Sci. 2020 Aug;21(15):5298. PMC7432326, Figure 1
Possible Homo sapiens genes, matched automatically to the figure's text: TLR2, FOXP3, APC, BCR, TLR4

Caption: Mode of 70-kDa heat shock protein (Hsp70) action inside and outside the cell. (1) During unstressed conditions, heat shock factor (HSF)1 exists as a monomer in complex with cytoplasmic Hsp70. Upon cellular stress (e.g., inflammation), HSF1 accumulates in the nucleus and binds to the heat shock element (HSE) that is found in the upstream regulatory regions of the Hsp70 gene. (2) Intracellular Hsp70 blocks NF-κB activation. (3) Acting as damage-associated molecular pattern (DAMP), extracellular Hsp70 interacts with TLR2/4 and activates the inflammatory pathway via NF-κB in antigen presenting cells (APC). (4) Extracellular Hsp70 leads to Treg expansion. Hsp70-derived peptides are delivered to the major histocompatibility complex (MHC) class II molecules and presented on the cell surface for recognition by Treg. (5) Extracellular Hsp70 stimulates the humoral autoimmune response and production of the anti-Hsp70 autoantibodies. (6) Extracellular Hsp70 enhances immunosuppressive function of Treg cells via the TLR2 signaling pathway. Dotted lines illustrate translocation of Hsp70 across the cell membrane.
